Complex: Shc-Egfr complex, EGF stimulated
Species: Rattus norvegicus
Database: CORUM
Description: EGF treatment led to rapid tyrosine phosphorylation of Shc. The authors showed that EGFR-Shc complex formation was comparable to the kinetics of Shc phosphorylation.
Functions: G-protein coupled receptor signaling pathway; epidermal growth factor receptor signaling pathway
Purification: anti bait coimmunoprecipitation
Reference: PMID 7798267

Subunits (2):
- Egfr (epidermal growth factor receptor): Receptor protein-tyrosine kinase 
- Shc1 (SHC adaptor protein 1): Shc transforming protein
